Reactions and enzymes of one metabolic pathway
- malolactic enzyme (EC 4.1.1.101) [Bacillus subtilis subsp. subtilis str. 168 ytsJ]: (S)-malate = (S)-lactate + CO2
   note: natural substrates
   ids: MetaCyc RXN-16819; SABIO-RK 12493; BRENDA BR51422
Gene names in square brackets are Swiss-Prot proteins with that EC number.

Pathway: L-malate degradation I (MetaCyc pathway; reactions matched in BKMS-react)